Regulon: T-box(His) regulon
Species: Lactobacillus fermentum IFO 3956
Database: RegPrecise 3
Biological process: Amino acid metabolism
Effector: His-tRNA
Regulator family: RF00230
Regulog: T-box(His) - Lactobacillaceae
Regulator type: RNA regulatory element
Size: 10 genes in 1 operons
Method: comparative genomics reconstruction; positions are relative to the first gene's start codon

Regulated operons:
Operon hisZ-hisG-hisD-hisB-hisH-hisA-hisF-hisI-hisE-hisC
  Element: AATGAGTAAGGACCA... at -272 (score 69.4)
  hisZ (LAF_0755): ATP phosphoribosyltransferase regulatory subunit (EC 2.4.2.17)
  hisG (LAF_0756): ATP phosphoribosyltransferase catalytic subunit (EC 2.4.2.17)
  hisD (LAF_0757): Histidinol dehydrogenase (EC 1.1.1.23)
  hisB (LAF_0758): Imidazoleglycerol-phosphate dehydratase (EC 4.2.1.19)
  hisH (LAF_0759): Imidazole glycerol phosphate synthase amidotransferase subunit (EC 2.4.2.-)
  hisA (LAF_0760): Phosphoribosylformimino-5-aminoimidazole carboxamide ribotide isomerase (EC 5.3.1.16)
  hisF (LAF_0761): Imidazole glycerol phosphate synthase cyclase subunit (EC 4.1.3.-)
  hisI (LAF_0762): Phosphoribosyl-AMP cyclohydrolase (EC 3.5.4.19)
  hisE (LAF_0763): Phosphoribosyl-ATP pyrophosphatase (EC 3.6.1.31)
  hisC (LAF_0764): Histidinol-phosphate aminotransferase (EC 2.6.1.9) @ Biosynthetic Aromatic amino acid aminotransferase beta (EC 2.6.1.57)
